Organism: Homo sapiens
Source: DisGeNet, disease

Members (5):
- CCL5, CXCL8, STS, SULT1E1, TNF

Category: Hepatitis, Alcoholic